Type: small molecule
Organism: Homo sapiens

Targets:
1. [this small molecule] up-regulates the quantity of N-acetyl-beta-D-glucosaminyl-(1->4)-[[this small molecule]] (small molecule) as its precursor. PMID 25795779

Regulator: hyaluronate
Identifier: CHEBI:132153